MC3R (melanocortin 3 receptor)
Signalling relations curated in SPIKE. Organism: Homo sapiens.

- Member of: Rhodopsin-alpha (family)